OptFlux repository model iRR1083: Transport (part 1 of 2)
Organism: Salmonella enterica subsp. enterica serovar Typhimurium str. LT2
230 reactions and 216 genes.

reaction | equation | compartment | EC | gene rule | PMID
S Propane 1 2 diol facilitated transport | S Propane 1 2 diol [extra_organism] <-> S Propane 1 2 diol [cytosol] | several | - | pduF [STM2037] | -
2 phosphoglycerate transport via phosphate antiport | Phosphate [cytosol] + D Glycerate 2 phosphate [extra_organism] -> D Glycerate 2 phosphate [cytosol] + Phosphate [extra_organism] | several | - | pgtP [STM2399] | -
3 phosphoglycerate transport via phosphate antiport | Phosphate [cytosol] + 3 Phospho D glycerate [extra_organism] -> 3 Phospho D glycerate [cytosol] + Phosphate [extra_organism] | several | - | pgtP [STM2399] | -
4 Hydroxyphenylacetate via proton symport | 4 Hydroxyphenylacetate [extra_organism] + H [extra_organism] <-> 4 Hydroxyphenylacetate [cytosol] + H [cytosol] | several | - | hpaX [STM1107] | -
acetaldehyde reversible transport | Acetaldehyde [extra_organism] <-> Acetaldehyde [cytosol] | several | - | - | -
N acetylneuraminate proton symport | N Acetylneuraminate [extra_organism] + H [extra_organism] -> N Acetylneuraminate [cytosol] + H [cytosol] | several | - | nanT [STM3338] | -
acetate transport in via protonsodium symport | Acetate [extra_organism] + Sodium [extra_organism] -> Acetate [cytosol] + Sodium [cytosol] | several | - | yjcG [STM4273] | -
acetate transport inout via proton symport | Acetate [extra_organism] + H [extra_organism] <-> Acetate [cytosol] + H [cytosol] | several | - | - | -
adenosine transport in via proton symport | Adenosine [extra_organism] + H [extra_organism] -> Adenosine [cytosol] + H [cytosol] | several | - | xapB [STM2421] or nupG [STM3113] or nupC [STM2409] | -
2 Aminoethylphosphonate transport via ABC system | ATP [cytosol] + H2O [cytosol] + 2 Aminoethyl phosphonate [extra_organism] -> 2 Aminoethyl phosphonate [cytosol] + ADP [cytosol] + H [cytosol] + Phosphate [cytosol] | several | - | phnS [STM0429] and phnT [STM0428] and phnU [STM0427] and phnV [STM0426] | -
2 oxoglutarate transport in via proton symport | 2 Oxoglutarate [extra_organism] + H [extra_organism] -> 2 Oxoglutarate [cytosol] + H [cytosol] | several | - | kgtP [STM2654] | -
D alanine transport in via proton symport | D Alanine [extra_organism] + H [extra_organism] -> D Alanine [cytosol] + H [cytosol] | several | - | cycA [STM4398] | -
L alanine transport via ABC system | ATP [cytosol] + H2O [cytosol] + L Alanine [extra_organism] -> ADP [cytosol] + L Alanine [cytosol] + H [cytosol] + Phosphate [cytosol] | several | - | livF [STM3560] and livG [STM3561] and livH [STM3563] and livJ [STM3567] and livM [STM3562] | -
L alanine transport in via proton symport | L Alanine [extra_organism] + H [extra_organism] -> L Alanine [cytosol] + H [cytosol] | several | - | cycA [STM4398] | -
ampicillin efflux transport | ampicillin [cytosol] + H [extra_organism] -> H [cytosol] + ampicillin [extra_organism] | several | - | acrA [STM0476] and acrB [STM0475] and tolC [STM3186] | -
L arabinose transport via proton symport | L Arabinose [extra_organism] + H [extra_organism] <-> L Arabinose [cytosol] + H [cytosol] | several | - | araE [STM3016] | -
L asparagine transport in via proton symport | L Asparagine [extra_organism] + H [extra_organism] -> L Asparagine [cytosol] + H [cytosol] | several | - | ansP [STM1584] | -
D Aspartic Acid transport reatcion | D Aspartate [extra_organism] <-> D Aspartate [cytosol] | several | - | - | -
L aspartate transport via ABC system | ATP [cytosol] + H2O [cytosol] + L Aspartate [extra_organism] -> ADP [cytosol] + L Aspartate [cytosol] + H [cytosol] + Phosphate [cytosol] | several | 3.6.3.21 | gltI [STM0665] and gltJ [STM0664] and gltK [STM0663] and gltL [STM0662] | -
argininosuccinate synthase | L Aspartate + ATP + L Citrulline -> AMP + N omega L Arginino succinate + H + Diphosphate | cytosol | 6.3.4.5 | argG [STM3290] | -
L aspartate transport in via proton symport | L Aspartate [extra_organism] + H [extra_organism] -> L Aspartate [cytosol] + H [cytosol] | several | - | gltP [STM4283] | -
Aspartate transport via proton symport 2 H | L Aspartate [extra_organism] + 2 H [extra_organism] -> L Aspartate [cytosol] + 2 H [cytosol] | several | - | dctA [STM3614] | -
L asparate transport via proton symport 3 H | L Aspartate [extra_organism] + 3 H [extra_organism] -> L Aspartate [cytosol] + 3 H [cytosol] | several | - | dcuA [STM4325] or STM3599 or dcuB [STM4301] | -
Cobinamide transport via ABC system | ATP [cytosol] + H2O [cytosol] + Cobinamide [extra_organism] -> ADP [cytosol] + Cobinamide [cytosol] + H [cytosol] + Phosphate [cytosol] | several | 3.6.3.33 | btuB [STM4130] and btuC [STM1340] and btuD [STM1342] and btuF [STM0206] | -
cefotaxime efflux transport | cefotaxime [cytosol] + H [extra_organism] -> H [cytosol] + cefotaxime [extra_organism] | several | - | acrA [STM0476] and acrB [STM0475] and tolC [STM3186] | -
L Citrulline transport in via proton symport | L Citrulline [extra_organism] + H [extra_organism] -> L Citrulline [cytosol] + H [cytosol] | several | - | - | -
citrate transport in via proton symport | Citrate [extra_organism] + H [extra_organism] -> Citrate [cytosol] + H [cytosol] | several | - | citA [STM0689] | -
Citrate transport via sodium symport | Citrate [extra_organism] + Sodium [extra_organism] -> Citrate [cytosol] + Sodium [cytosol] | several | - | (STM2786 and STM2787 and STM2788) or STM0057 | -
CO2 transport out via diffusion | CO2 [extra_organism] <-> CO2 [cytosol] | several | - | - | -
cobalt transport inout via permease no H | Co2 [cytosol] <-> Co2 [extra_organism] | several | - | corA [STM3952] | -
Carnitinebutyrobetaine antiporter | gamma butyrobetaine [cytosol] + L Carnitine [extra_organism] -> L Carnitine [cytosol] + gamma butyrobetaine [extra_organism] | several | - | caiT [STM0074] | -
cytosine transport in via proton symport | Cytosine [extra_organism] + H [extra_organism] -> Cytosine [cytosol] + H [cytosol] | several | - | STM3333 | -
cytidine transport in via proton symport | Cytidine [extra_organism] + H [extra_organism] -> Cytidine [cytosol] + H [cytosol] | several | - | xapB [STM2421] or nupG [STM3113] or nupC [STM2409] | -
chloride ion transport out via antiport | H [cytosol] + 2 Chloride [extra_organism] -> 2 Chloride [cytosol] + H [extra_organism] | several | - | yadQ [STM0203] or STM1490 | -
Cobalt transport via ABC system | ATP [cytosol] + H2O [cytosol] + Co2 [extra_organism] -> ADP [cytosol] + Co2 [cytosol] + H [cytosol] + Phosphate [cytosol] | several | - | cbiM [STM2023] and cbiN [STM2022] and cbiO [STM2020] and cboQ [STM2021] | -
Copper export via ATPase | ATP [cytosol] + Cu2 [cytosol] + H2O [cytosol] -> ADP [cytosol] + H [cytosol] + Phosphate [cytosol] + Cu2 [extra_organism] | several | 3.6.3, 3.6.3.4 | STM0353 | -
deoxyadenosine transport in via proton symport | Deoxyadenosine [extra_organism] + H [extra_organism] -> Deoxyadenosine [cytosol] + H [cytosol] | several | - | nupG [STM3113] or nupC [STM2409] | -
M diaminopimelic acid ABC transport | ATP [cytosol] + H2O [cytosol] + meso 2 6 Diaminoheptanedioate [extra_organism] -> meso 2 6 Diaminoheptanedioate [cytosol] + ADP [cytosol] + H [cytosol] + Phosphate [cytosol] | several | - | - | -
deoxycytidine transport in via proton symport | Deoxycytidine [extra_organism] + H [extra_organism] -> Deoxycytidine [cytosol] + H [cytosol] | several | - | nupG [STM3113] or nupC [STM2409] | -
Dodecanoate transport via proton symport | dodecanoate C120 [extra_organism] + H [extra_organism] -> dodecanoate C120 [cytosol] + H [cytosol] | several | - | fadL [STM2391] | -
2 dehydro 3 deoxy D gluconate transport via proton symport reversible | 2 Dehydro 3 deoxy D gluconate [extra_organism] + H [extra_organism] <-> 2 Dehydro 3 deoxy D gluconate [cytosol] + H [cytosol] | several | - | kdgT [STM0161] or STM0651 | -
deoxyguanosine transport in via proton symport | Deoxyguanosine [extra_organism] + H [extra_organism] -> Deoxyguanosine [cytosol] + H [cytosol] | several | - | nupG [STM3113] | -
Dihydroxyacetone transport via facilitated diffusion | Dihydroxyacetone [extra_organism] <-> Dihydroxyacetone [cytosol] | several | - | - | -
deoxyinosine transport in via proton symport | Deoxyinosine [extra_organism] + H [extra_organism] -> Deoxyinosine [cytosol] + H [cytosol] | several | - | nupG [STM3113] | -
Dipeptide transport via ABC system ala asp | ATP [cytosol] + H2O [cytosol] + ala L asp L [extra_organism] -> ADP [cytosol] + ala L asp L [cytosol] + H [cytosol] + Phosphate [cytosol] | several | - | oppD [STM1743] | -
Dipeptide transport via ABC system gly glu | ATP [cytosol] + H2O [cytosol] + gly glu L [extra_organism] -> ADP [cytosol] + gly glu L [cytosol] + H [cytosol] + Phosphate [cytosol] | several | - | oppD [STM1743] | -
Dipeptide transport via ABC system gly met | ATP [cytosol] + H2O [cytosol] + Gly Met [extra_organism] -> ADP [cytosol] + Gly Met [cytosol] + H [cytosol] + Phosphate [cytosol] | several | - | oppD [STM1743] | -
Dipeptide transport via ABC system met ala | ATP [cytosol] + H2O [cytosol] + met L ala L [extra_organism] -> ADP [cytosol] + H [cytosol] + met L ala L [cytosol] + Phosphate [cytosol] | several | - | oppD [STM1743] | -
Dipeptide transport via ABC system gly asp | ATP [cytosol] + H2O [cytosol] + gly asp L [extra_organism] -> ADP [cytosol] + gly asp L [cytosol] + H [cytosol] + Phosphate [cytosol] | several | - | oppD [STM1743] | -
Dipeptide transport via ABC system gly pro L | ATP [cytosol] + H2O [cytosol] + gly pro L [extra_organism] -> ADP [cytosol] + gly pro L [cytosol] + H [cytosol] + Phosphate [cytosol] | several | - | oppD [STM1743] | -
Dipeptide transport via ABC system cgly | ATP [cytosol] + H2O [cytosol] + Cys Gly [extra_organism] -> ADP [cytosol] + Cys Gly [cytosol] + H [cytosol] + Phosphate [cytosol] | several | - | oppD [STM1743] | -
Dipeptide transport via ABC system ala gln | ATP [cytosol] + H2O [cytosol] + Ala Gln [extra_organism] -> ADP [cytosol] + Ala Gln [cytosol] + H [cytosol] + Phosphate [cytosol] | several | - | oppD [STM1743] | -
Dipeptide transport via ABC system ala glu | ATP [cytosol] + H2O [cytosol] + ala L glu L [extra_organism] -> ADP [cytosol] + ala L glu L [cytosol] + H [cytosol] + Phosphate [cytosol] | several | - | oppD [STM1743] | -
Dipeptide transport via ABC system ala gly | ATP [cytosol] + H2O [cytosol] + L alanylglycine [extra_organism] -> L alanylglycine [cytosol] + ADP [cytosol] + H [cytosol] + Phosphate [cytosol] | several | - | oppD [STM1743] | -
Dipeptide transport via ABC system ala his | ATP [cytosol] + H2O [cytosol] + Ala His [extra_organism] -> ADP [cytosol] + Ala His [cytosol] + H [cytosol] + Phosphate [cytosol] | several | - | oppD [STM1743] | -
Dipeptide transport via ABC system ala leu | ATP [cytosol] + H2O [cytosol] + Ala Leu [extra_organism] -> ADP [cytosol] + Ala Leu [cytosol] + H [cytosol] + Phosphate [cytosol] | several | - | oppD [STM1743] | -
Dipeptide transport via ABC system ala thr | ATP [cytosol] + H2O [cytosol] + ala L Thr L [extra_organism] -> ADP [cytosol] + ala L Thr L [cytosol] + H [cytosol] + Phosphate [cytosol] | several | - | oppD [STM1743] | -
Dipeptide transport via ABC system gly asn | ATP [cytosol] + H2O [cytosol] + gly asn L [extra_organism] -> ADP [cytosol] + gly asn L [cytosol] + H [cytosol] + Phosphate [cytosol] | several | - | oppD [STM1743] | -
Dipeptide transport via ABC system gly gln | ATP [cytosol] + H2O [cytosol] + Gly Gln [extra_organism] -> ADP [cytosol] + Gly Gln [cytosol] + H [cytosol] + Phosphate [cytosol] | several | - | oppD [STM1743] | -
deoxyribose transport via proton symport | Deoxyribose [extra_organism] + H [extra_organism] <-> Deoxyribose [cytosol] + H [cytosol] | several | - | STM3792 | -
deoxyuridine transport in via proton symport | Deoxyuridine [extra_organism] + H [extra_organism] -> Deoxyuridine [cytosol] + H [cytosol] | several | - | nupG [STM3113] or nupC [STM2409] | -
D lactate transport via proton symport | H [extra_organism] + D Lactate [extra_organism] <-> H [cytosol] + D Lactate [cytosol] | several | - | lldP [STM3692] | -
ethanolamine transport inout via proton symport | Ethanolamine [extra_organism] + H [extra_organism] <-> Ethanolamine [cytosol] + H [cytosol] | several | - | eutH [STM2460] | -
ethanol transporter | Ethanol [extra_organism] + H [extra_organism] <-> Ethanol [cytosol] + H [cytosol] | several | - | - | -
Fructose 6 phosphate transport via phosphate antiport | 2 Phosphate [cytosol] + D Fructose 6 phosphate [extra_organism] -> D Fructose 6 phosphate [cytosol] + 2 Phosphate [extra_organism] | several | - | uhpT [STM3787] | -
iron II transport via ABC system | ATP [cytosol] + H2O [cytosol] + Fe2 [extra_organism] -> ADP [cytosol] + Fe2 [cytosol] + H [cytosol] + Phosphate [cytosol] | several | - | feoB [STM3506] | -
ferrichrome transport via ABC system | ATP [cytosol] + H2O [cytosol] + Ferrichrome [extra_organism] -> ADP [cytosol] + Ferrichrome [cytosol] + H [cytosol] + Phosphate [cytosol] | several | - | fhuB [STM0194] and fhuC [STM0192] and fhuD [STM0193] | -
formate transport via diffusion | Formate [extra_organism] <-> Formate [cytosol] | several | - | focA [STM0974] | -
L fucose transport via proton symport | L Fucose [extra_organism] + H [extra_organism] <-> L Fucose [cytosol] + H [cytosol] | several | - | STM3792 | -
Fumarate transport via proton symport 2 H | Fumarate [extra_organism] + 2 H [extra_organism] -> Fumarate [cytosol] + 2 H [cytosol] | several | - | dctA [STM3614] | -
dicarboyxlic acid transporter succinatefumarate | Succinate [cytosol] + Fumarate [extra_organism] <-> Fumarate [cytosol] + Succinate [extra_organism] | several | - | STM3599 or dcuC [STM0627] or dcuA [STM4325] or dcuB [STM4301] | -
succinate transport via proton symport 2 H | 2 H [extra_organism] + Succinate [extra_organism] -> 2 H [cytosol] + Succinate [cytosol] | several | - | dctA [STM3614] | -
Citrate transport via succinate antiport | Succinate [cytosol] + Citrate [extra_organism] -> Citrate [cytosol] + Succinate [extra_organism] | several | - | citT [STM0618] | -
Succintate transport via proton symport 3 H | 3 H [extra_organism] + Succinate [extra_organism] -> 3 H [cytosol] + Succinate [cytosol] | several | - | dcuA [STM4325] or dcuB [STM4301] or STM3599 | -
Succinate efflux via proton symport | H [cytosol] + Succinate [cytosol] -> H [extra_organism] + Succinate [extra_organism] | several | - | dcuC [STM0627] | -
fumarate transport in via proton symport 3 h | Fumarate [extra_organism] + 3 H [extra_organism] -> Fumarate [cytosol] + 3 H [cytosol] | several | - | STM3599 or dcuA [STM4325] or dcuB [STM4301] or dcuC [STM0627] | -
Glucose 6 phosphate transport via phosphate antiport | 2 Phosphate [cytosol] + D Glucose 6 phosphate [extra_organism] -> D Glucose 6 phosphate [cytosol] + 2 Phosphate [extra_organism] | several | - | uhpT [STM3787] | -
4 aminobutyrate transport in via proton symport | 4 Aminobutanoate [extra_organism] + H [extra_organism] -> 4 Aminobutanoate [cytosol] + H [cytosol] | several | - | gabP [STM2793] | -
galactonate transport inout via proton symport | D Galactonate [extra_organism] + H [extra_organism] <-> D Galactonate [cytosol] + H [cytosol] | several | - | dgoT [STM3827] | -
galactarate transport in via proton symport | D Galactarate [extra_organism] + H [extra_organism] -> D Galactarate [cytosol] + H [cytosol] | several | - | - | -
D galactose transport via ABC system | ATP [cytosol] + H2O [cytosol] + D Galactose [extra_organism] -> ADP [cytosol] + D Galactose [cytosol] + H [cytosol] + Phosphate [cytosol] | several | 3.6.3.17 | mglA [STM2189] and mglB [STM2190] and mglC [STM2188] | -
D galactose transport in via proton symport | D Galactose [extra_organism] + H [extra_organism] -> D Galactose [cytosol] + H [cytosol] | several | - | galP [STM3091] | -
D gluconate transport via proton symport reversible | D Gluconate [extra_organism] + H [extra_organism] <-> D Gluconate [cytosol] + H [cytosol] | several | - | gntU [STM3541] or gntT [STM3512] or idnT [STM4482] | -
glucuronate transport in via proton symport | D Glucuronate [extra_organism] + H [extra_organism] -> D Glucuronate [cytosol] + H [cytosol] | several | - | STM3134 or kdgT [STM0161] | -
D glucose transport in via proton symport | D Glucose [extra_organism] + H [extra_organism] -> D Glucose [cytosol] + H [cytosol] | several | - | galP [STM3091] | -
L glutamine transport via ABC system | ATP [cytosol] + H2O [cytosol] + L Glutamine [extra_organism] -> ADP [cytosol] + L Glutamine [cytosol] + H [cytosol] + Phosphate [cytosol] | several | 3.6.3.21 | glnH [STM0830] and glnP [STM0829] and glnQ [STM0828] | -
D glutamate transport in via sodium symport | D Glutamate [extra_organism] + Sodium [extra_organism] -> D Glutamate [cytosol] + Sodium [cytosol] | several | - | gltS [STM3746] | -
L glutamate transport via ABC system | ATP [cytosol] + H2O [cytosol] + L Glutamate [extra_organism] -> ADP [cytosol] + L Glutamate [cytosol] + H [cytosol] + Phosphate [cytosol] | several | 3.6.3.21 | gltI [STM0665] and gltJ [STM0664] and gltK [STM0663] and gltL [STM0662] | -
L glutamate transport in via proton symport | L Glutamate [extra_organism] + H [extra_organism] -> L Glutamate [cytosol] + H [cytosol] | several | - | gltP [STM4283] | -
Naglutamate symport | L Glutamate [extra_organism] + Sodium [extra_organism] -> L Glutamate [cytosol] + Sodium [cytosol] | several | - | gltS [STM3746] | -
betaine glycine betaine transport inout via proton symport | Glycine betaine [extra_organism] + H [extra_organism] <-> Glycine betaine [cytosol] + H [cytosol] | several | - | proP [STM4290] | -
sn Glycerol 3 phosphate transport via ABC system | ATP [cytosol] + H2O [cytosol] + sn Glycerol 3 phosphate [extra_organism] -> ADP [cytosol] + sn Glycerol 3 phosphate [cytosol] + H [cytosol] + Phosphate [cytosol] | several | 3.6.3.20 | ugpA [STM3556] and ugpB [STM3557] and ugpC [STM3554] and ugpE [STM3555] | -
Glycerol 3 phosphate phosphate antiporter | Phosphate [cytosol] + sn Glycerol 3 phosphate [extra_organism] -> sn Glycerol 3 phosphate [cytosol] + Phosphate [extra_organism] | several | - | glpT [STM2283] | -
glycolate transport via proton symport reversible | Glycolate [extra_organism] + H [extra_organism] <-> Glycolate [cytosol] + H [cytosol] | several | - | lldP [STM3692] | -
Glyceric acid transporter | R Glycerate [extra_organism] <-> R Glycerate [cytosol] | several | - | - | -
glycerol transport inout via diffusion reversible | Glycerol [cytosol] <-> Glycerol [extra_organism] | several | - | glpF [STM4087] | -
glycine transport in via proton symport | Glycine [extra_organism] + H [extra_organism] -> Glycine [cytosol] + H [cytosol] | several | - | cycA [STM4398] | -
guanosine transport in via proton symport | Guanosine [extra_organism] + H [extra_organism] -> Guanosine [cytosol] + H [cytosol] | several | - | nupG [STM3113] | -
Glutathione export via ABC system | ATP [cytosol] + Reduced glutathione [cytosol] + H2O [cytosol] -> ADP [cytosol] + H [cytosol] + Phosphate [cytosol] + Reduced glutathione [extra_organism] | several | - | cydC [STM0956] and cydD [STM0957] | -
Guanine transport | Guanine [extra_organism] <-> Guanine [cytosol] | several | - | - | -
Guanine transport | Guanine [extra_organism] -> Guanine [cytosol] | several | - | - | -
H2O transport via diffusion | H2O [extra_organism] <-> H2O [cytosol] | several | - | - | -
h2s transport diffusion | Hydrogen sulfide [extra_organism] <-> Hydrogen sulfide [cytosol] | several | - | - | -
Hexadecanoate transport via proton symport | H [extra_organism] + hexadecanoate n C160 [extra_organism] -> H [cytosol] + hexadecanoate n C160 [cytosol] | several | - | fadL [STM2391] | -
L histidine transport via ABC system | ATP [cytosol] + H2O [cytosol] + L Histidine [extra_organism] -> ADP [cytosol] + H [cytosol] + L Histidine [cytosol] + Phosphate [cytosol] | several | 3.6.3.21 | hisJ [STM2354] and hisM [STM2352] and hisP [STM2351] and hisQ [STM2353] | -
L histidine transport in via proton symport | H [extra_organism] + L Histidine [extra_organism] -> H [cytosol] + L Histidine [cytosol] | several | - | aroP [STM0150] | -
Homoserine efflux | L Homoserine [cytosol] + H [extra_organism] -> H [cytosol] + L Homoserine [extra_organism] | several | - | rthB [STM3960] | -
Hypoxanthine transport | Hypoxanthine [extra_organism] <-> Hypoxanthine [cytosol] | several | - | - | -
isocitrate transport inout via proton symport | H [extra_organism] + Isocitrate [extra_organism] <-> H [cytosol] + Isocitrate [cytosol] | several | - | - | -
L idonate transport via proton symport reversible | H [extra_organism] + L Idonate [extra_organism] <-> H [cytosol] + L Idonate [cytosol] | several | - | idnT [STM4482] | -
L isoleucine transport via ABC system | ATP [cytosol] + H2O [cytosol] + L Isoleucine [extra_organism] -> ADP [cytosol] + H [cytosol] + L Isoleucine [cytosol] + Phosphate [cytosol] | several | - | livF [STM3560] and livG [STM3561] and livH [STM3563] and livJ [STM3567] and livM [STM3562] | -
L isoleucine transport in via sodium symport | L Isoleucine [extra_organism] + Sodium [extra_organism] -> L Isoleucine [cytosol] + Sodium [cytosol] | several | - | brnQ [STM0399] | -
Indole transport via proton symport reversible | H [extra_organism] + Indole [extra_organism] <-> H [cytosol] + Indole [cytosol] | several | - | mtr [STM3279] | -
inositol transport in via proton symport | H [extra_organism] + myo Inositol [extra_organism] -> H [cytosol] + myo Inositol [cytosol] | several | - | - | -
inosine transport in via proton symport | H [extra_organism] + Inosine [extra_organism] -> H [cytosol] + Inosine [cytosol] | several | - | xapB [STM2421] or nupG [STM3113] | -
L leucine transport via ABC system | ATP [cytosol] + H2O [cytosol] + L Leucine [extra_organism] -> ADP [cytosol] + H [cytosol] + L Leucine [cytosol] + Phosphate [cytosol] | several | - | (livF [STM3560] and livG [STM3561] and livH [STM3563] and livJ [STM3567] and livM [STM3562]) or (livF [STM3560] and livG [STM3561] and livH [STM3563] and livK [STM3564] and livM [STM3562]) | -
L leucine transport in via sodium symport | L Leucine [extra_organism] + Sodium [extra_organism] -> L Leucine [cytosol] + Sodium [cytosol] | several | - | brnQ [STM0399] | -
L Lyxose transporter | H [extra_organism] + L Lyxose [extra_organism] -> H [cytosol] + L Lyxose [cytosol] | several | - | rhaT [STM4050] | -
Lipopolysaccharide core translocase | lipopolysaccharide core in salmonella [cytosol] -> lipopolysaccharide core in salmonella [extra_organism] | several | - | - | -
L lactate reversible transport via proton symport | H [extra_organism] + L Lactate [extra_organism] <-> H [cytosol] + L Lactate [cytosol] | several | - | lldP [STM3692] | -